A mathematical model (Strongylocentrotus purpuratus)

44. GENE_E_Not_transcription: GENE_E_Not [cell] => mRNA_E_Not [cell]
   modifier: PROTEIN_E_GataE [cell] (raises the rate)
   rate = k_PROTEIN_GataE * PROTEIN_E_GataE / (c_PROTEIN_GataE + PROTEIN_E_GataE)
   with k_PROTEIN_GataE = 1, c_PROTEIN_GataE = 1
45. GENE_E_Nrl_transcription: GENE_E_Nrl [cell] => mRNA_E_Nrl [cell]
   modifiers: PROTEIN_E_TBr [cell] (raises the rate), PROTEIN_E_UMANrl [cell] (raises the rate), PROTEIN_E_FoxN23 [cell] (raises the rate), PROTEIN_E_GataE [cell] (lowers the rate), PROTEIN_E_HesC [cell] (lowers the rate), PROTEIN_E_Tgif [cell] (lowers the rate)
   rate = (k_PROTEIN_TBr * PROTEIN_E_TBr / (c_PROTEIN_TBr + PROTEIN_E_TBr) + k_PROTEIN_UMANrl * PROTEIN_E_UMANrl / (c_PROTEIN_UMANrl + PROTEIN_E_UMANrl) + k_PROTEIN_FoxN23 * PROTEIN_E_FoxN23 / (c_PROTEIN_FoxN23 + PROTEIN_E_FoxN23)) * k_PROTEIN_GataE * c_PROTEIN_GataE / (c_PROTEIN_GataE + PROTEIN_E_GataE) * k_PROTEIN_HesC * c_PROTEIN_HesC / (c_PROTEIN_HesC + PROTEIN_E_HesC) * k_PROTEIN_Tgif * c_PROTEIN_Tgif / (c_PROTEIN_Tgif + PROTEIN_E_Tgif)
   with k_PROTEIN_HesC = 1, c_PROTEIN_HesC = 1, k_PROTEIN_Tgif = 1, c_PROTEIN_Tgif = 1, k_PROTEIN_TBr = 1, c_PROTEIN_TBr = 1, k_PROTEIN_UMANrl = 1, c_PROTEIN_UMANrl = 1, k_PROTEIN_FoxN23 = 1, c_PROTEIN_FoxN23 = 1, k_PROTEIN_GataE = 1, c_PROTEIN_GataE = 1
46. GENE_E_OrCt_transcription: GENE_E_OrCt [cell] => mRNA_E_OrCt [cell]
   modifiers: PROTEIN_E_Bra [cell] (raises the rate), PROTEIN_E_Hox [cell] (lowers the rate)
   rate = k_PROTEIN_Bra * PROTEIN_E_Bra / (c_PROTEIN_Bra + PROTEIN_E_Bra) * k_PROTEIN_Hox * c_PROTEIN_Hox / (c_PROTEIN_Hox + PROTEIN_E_Hox)
   with k_PROTEIN_Bra = 1, c_PROTEIN_Bra = 1, k_PROTEIN_Hox = 1, c_PROTEIN_Hox = 1
47. GENE_E_Otx_transcription: GENE_E_Otx [cell] => mRNA_E_Otx [cell]
   modifiers: PROTEIN_E_UVAOtx [cell] (raises the rate), PROTEIN_E_Blimp1 [cell] (raises the rate), PROTEIN_E_GataE [cell] (raises the rate), PROTEIN_E_Otx [cell] (raises the rate)
   rate = k_PROTEIN_UVAOtx * PROTEIN_E_UVAOtx / (c_PROTEIN_UVAOtx + PROTEIN_E_UVAOtx) + k_PROTEIN_Blimp1 * PROTEIN_E_Blimp1 / (c_PROTEIN_Blimp1 + PROTEIN_E_Blimp1) + k_PROTEIN_GataE * PROTEIN_E_GataE / (c_PROTEIN_GataE + PROTEIN_E_GataE) + k_PROTEIN_Otx * PROTEIN_E_Otx / (c_PROTEIN_Otx + PROTEIN_E_Otx)
   with k_PROTEIN_UVAOtx = 1, c_PROTEIN_UVAOtx = 1, k_PROTEIN_Otx = 1, c_PROTEIN_Otx = 1, k_PROTEIN_GataE = 1, c_PROTEIN_GataE = 1, k_PROTEIN_Blimp1 = 1, c_PROTEIN_Blimp1 = 1
48. GENE_E_Pks_transcription: GENE_E_Pks [cell] => mRNA_E_Pks [cell]
   modifiers: PROTEIN_E_Gcm [cell] (raises the rate), PROTEIN_E_GataE [cell] (raises the rate)
   rate = k_PROTEIN_Gcm * PROTEIN_E_Gcm / (c_PROTEIN_Gcm + PROTEIN_E_Gcm) + k_PROTEIN_GataE * PROTEIN_E_GataE / (c_PROTEIN_GataE + PROTEIN_E_GataE)
   with k_PROTEIN_GataE = 1, c_PROTEIN_GataE = 1, k_PROTEIN_Gcm = 1, c_PROTEIN_Gcm = 1
49. GENE_E_Pmar1_transcription: GENE_E_Pmar1 [cell] => mRNA_E_Pmar1 [cell]
   modifiers: PROTEIN_E_nBTCF [cell] (raises the rate), PROTEIN_E_Otx [cell] (raises the rate), PROTEIN_E_GroTCF [cell] (lowers the rate)
   rate = (k_PROTEIN_nBTCF * PROTEIN_E_nBTCF / (c_PROTEIN_nBTCF + PROTEIN_E_nBTCF) + k_PROTEIN_Otx * PROTEIN_E_Otx / (c_PROTEIN_Otx + PROTEIN_E_Otx)) * k_PROTEIN_GroTCF * c_PROTEIN_GroTCF / (c_PROTEIN_GroTCF + PROTEIN_E_GroTCF)
   with k_PROTEIN_GroTCF = 1, c_PROTEIN_GroTCF = 1, k_PROTEIN_Otx = 1, c_PROTEIN_Otx = 1, k_PROTEIN_nBTCF = 1, c_PROTEIN_nBTCF = 1
50. GENE_E_Sm27_transcription: GENE_E_Sm27 [cell] => mRNA_E_Sm27 [cell]
   modifiers: PROTEIN_E_Dri [cell] (raises the rate), PROTEIN_E_Hnf6 [cell] (raises the rate), PROTEIN_E_Ets1 [cell] (raises the rate), PROTEIN_E_Alx1 [cell] (raises the rate), PROTEIN_E_Tel [cell] (raises the rate), PROTEIN_E_Hex [cell] (raises the rate), PROTEIN_E_Erg [cell] (raises the rate)
   rate = k_PROTEIN_Dri * PROTEIN_E_Dri / (c_PROTEIN_Dri + PROTEIN_E_Dri) + k_PROTEIN_Hnf6 * PROTEIN_E_Hnf6 / (c_PROTEIN_Hnf6 + PROTEIN_E_Hnf6) + k_PROTEIN_Ets1 * PROTEIN_E_Ets1 / (c_PROTEIN_Ets1 + PROTEIN_E_Ets1) + k_PROTEIN_Alx1 * PROTEIN_E_Alx1 / (c_PROTEIN_Alx1 + PROTEIN_E_Alx1) + k_PROTEIN_Tel * PROTEIN_E_Tel / (c_PROTEIN_Tel + PROTEIN_E_Tel) + k_PROTEIN_Hex * PROTEIN_E_Hex / (c_PROTEIN_Hex + PROTEIN_E_Hex) + k_PROTEIN_Erg * PROTEIN_E_Erg / (c_PROTEIN_Erg + PROTEIN_E_Erg)
   with k_PROTEIN_Ets1 = 1, c_PROTEIN_Ets1 = 1, k_PROTEIN_Hex = 1, c_PROTEIN_Hex = 1, k_PROTEIN_Alx1 = 1, c_PROTEIN_Alx1 = 1, k_PROTEIN_Dri = 1, c_PROTEIN_Dri = 1, k_PROTEIN_Erg = 1, c_PROTEIN_Erg = 1, k_PROTEIN_Tel = 1, c_PROTEIN_Tel = 1, k_PROTEIN_Hnf6 = 1, c_PROTEIN_Hnf6 = 1
51. GENE_E_Sm30_transcription: GENE_E_Sm30 [cell] => mRNA_E_Sm30 [cell]
   modifier: PROTEIN_E_VEGFSignal [cell] (raises the rate)
   rate = k_PROTEIN_VEGFSignal * PROTEIN_E_VEGFSignal / (c_PROTEIN_VEGFSignal + PROTEIN_E_VEGFSignal)
   with k_PROTEIN_VEGFSignal = 1, c_PROTEIN_VEGFSignal = 1
52. GENE_E_Sm50_transcription: GENE_E_Sm50 [cell] => mRNA_E_Sm50 [cell]
   modifiers: PROTEIN_E_Dri [cell] (raises the rate), PROTEIN_E_Hnf6 [cell] (raises the rate), PROTEIN_E_Ets1 [cell] (raises the rate), PROTEIN_E_Alx1 [cell] (raises the rate), PROTEIN_E_Tel [cell] (raises the rate), PROTEIN_E_Hex [cell] (raises the rate), PROTEIN_E_Erg [cell] (raises the rate), PROTEIN_E_VEGFSignal [cell] (raises the rate)
   rate = k_PROTEIN_Dri * PROTEIN_E_Dri / (c_PROTEIN_Dri + PROTEIN_E_Dri) + k_PROTEIN_Hnf6 * PROTEIN_E_Hnf6 / (c_PROTEIN_Hnf6 + PROTEIN_E_Hnf6) + k_PROTEIN_Ets1 * PROTEIN_E_Ets1 / (c_PROTEIN_Ets1 + PROTEIN_E_Ets1) + k_PROTEIN_Alx1 * PROTEIN_E_Alx1 / (c_PROTEIN_Alx1 + PROTEIN_E_Alx1) + k_PROTEIN_Tel * PROTEIN_E_Tel / (c_PROTEIN_Tel + PROTEIN_E_Tel) + k_PROTEIN_Hex * PROTEIN_E_Hex / (c_PROTEIN_Hex + PROTEIN_E_Hex) + k_PROTEIN_Erg * PROTEIN_E_Erg / (c_PROTEIN_Erg + PROTEIN_E_Erg) + k_PROTEIN_VEGFSignal * PROTEIN_E_VEGFSignal / (c_PROTEIN_VEGFSignal + PROTEIN_E_VEGFSignal)
   with k_PROTEIN_Ets1 = 1, c_PROTEIN_Ets1 = 1, k_PROTEIN_Hex = 1, c_PROTEIN_Hex = 1, k_PROTEIN_Alx1 = 1, c_PROTEIN_Alx1 = 1, k_PROTEIN_Dri = 1, c_PROTEIN_Dri = 1, k_PROTEIN_Erg = 1, c_PROTEIN_Erg = 1, k_PROTEIN_VEGFSignal = 1, c_PROTEIN_VEGFSignal = 1, k_PROTEIN_Tel = 1, c_PROTEIN_Tel = 1, k_PROTEIN_Hnf6 = 1, c_PROTEIN_Hnf6 = 1
53. GENE_E_Snail_transcription: GENE_E_Snail [cell] => mRNA_E_Snail [cell]
   modifier: PROTEIN_E_Hex [cell] (raises the rate)
   rate = k_PROTEIN_Hex * PROTEIN_E_Hex / (c_PROTEIN_Hex + PROTEIN_E_Hex)
   with k_PROTEIN_Hex = 1, c_PROTEIN_Hex = 1
54. GENE_E_SoxB1_transcription: GENE_E_SoxB1 [cell] => mRNA_E_SoxB1 [cell]
   modifiers: PROTEIN_E_UbiqSoxB1 [cell] (raises the rate), PROTEIN_E_SoxB1 [cell] (lowers the rate)
   rate = k_PROTEIN_UbiqSoxB1 * PROTEIN_E_UbiqSoxB1 / (c_PROTEIN_UbiqSoxB1 + PROTEIN_E_UbiqSoxB1) * k_PROTEIN_SoxB1 * c_PROTEIN_SoxB1 / (c_PROTEIN_SoxB1 + PROTEIN_E_SoxB1)
   with k_PROTEIN_UbiqSoxB1 = 1, c_PROTEIN_UbiqSoxB1 = 1, k_PROTEIN_SoxB1 = 1, c_PROTEIN_SoxB1 = 1
55. GENE_E_SoxC_transcription: GENE_E_SoxC [cell] => mRNA_E_SoxC [cell]
   modifiers: PROTEIN_E_UbiqSoxC [cell] (raises the rate), PROTEIN_E_HesC [cell] (lowers the rate), PROTEIN_E_SoxC [cell] (lowers the rate)
   rate = k_PROTEIN_UbiqSoxC * PROTEIN_E_UbiqSoxC / (c_PROTEIN_UbiqSoxC + PROTEIN_E_UbiqSoxC) * k_PROTEIN_HesC * c_PROTEIN_HesC / (c_PROTEIN_HesC + PROTEIN_E_HesC) * k_PROTEIN_SoxC * c_PROTEIN_SoxC / (c_PROTEIN_SoxC + PROTEIN_E_SoxC)
   with k_PROTEIN_SoxC = 1, c_PROTEIN_SoxC = 1, k_PROTEIN_HesC = 1, c_PROTEIN_HesC = 1, k_PROTEIN_UbiqSoxC = 1, c_PROTEIN_UbiqSoxC = 1
56. GENE_E_SuTx_transcription: GENE_E_SuTx [cell] => mRNA_E_SuTx [cell]
   modifiers: PROTEIN_E_Gcm [cell] (raises the rate), PROTEIN_E_GataE [cell] (raises the rate)
   rate = k_PROTEIN_Gcm * PROTEIN_E_Gcm / (c_PROTEIN_Gcm + PROTEIN_E_Gcm) + k_PROTEIN_GataE * PROTEIN_E_GataE / (c_PROTEIN_GataE + PROTEIN_E_GataE)
   with k_PROTEIN_GataE = 1, c_PROTEIN_GataE = 1, k_PROTEIN_Gcm = 1, c_PROTEIN_Gcm = 1
57. GENE_E_TBr_transcription: GENE_E_TBr [cell] => mRNA_E_TBr [cell]
   modifiers: PROTEIN_E_Ets1 [cell] (raises the rate), PROTEIN_E_HesC [cell] (lowers the rate), PROTEIN_E_TBr [cell] (lowers the rate)
   rate = k_PROTEIN_Ets1 * PROTEIN_E_Ets1 / (c_PROTEIN_Ets1 + PROTEIN_E_Ets1) * k_PROTEIN_HesC * c_PROTEIN_HesC / (c_PROTEIN_HesC + PROTEIN_E_HesC) * k_PROTEIN_TBr * c_PROTEIN_TBr / (c_PROTEIN_TBr + PROTEIN_E_TBr)
   with k_PROTEIN_Ets1 = 1, c_PROTEIN_Ets1 = 1, k_PROTEIN_TBr = 1, c_PROTEIN_TBr = 1, k_PROTEIN_HesC = 1, c_PROTEIN_HesC = 1
58. GENE_E_Tel_transcription: GENE_E_Tel [cell] => mRNA_E_Tel [cell]
   modifiers: PROTEIN_E_UbiqTel [cell] (raises the rate), PROTEIN_E_Tel [cell] (lowers the rate), PROTEIN_E_HesC [cell] (lowers the rate)
   rate = k_PROTEIN_UbiqTel * PROTEIN_E_UbiqTel / (c_PROTEIN_UbiqTel + PROTEIN_E_UbiqTel) * k_PROTEIN_Tel * c_PROTEIN_Tel / (c_PROTEIN_Tel + PROTEIN_E_Tel) * k_PROTEIN_HesC * c_PROTEIN_HesC / (c_PROTEIN_HesC + PROTEIN_E_HesC)
   with k_PROTEIN_UbiqTel = 1, c_PROTEIN_UbiqTel = 1, k_PROTEIN_Tel = 1, c_PROTEIN_Tel = 1, k_PROTEIN_HesC = 1, c_PROTEIN_HesC = 1
59. GENE_E_Tgif_transcription: GENE_E_Tgif [cell] => mRNA_E_Tgif [cell]
   modifiers: PROTEIN_E_Tgif [cell] (raises the rate), PROTEIN_E_Ets1 [cell] (raises the rate), PROTEIN_E_Erg [cell] (raises the rate), PROTEIN_E_Hex [cell] (raises the rate)
   rate = k_PROTEIN_Tgif * PROTEIN_E_Tgif / (c_PROTEIN_Tgif + PROTEIN_E_Tgif) + k_PROTEIN_Ets1 * PROTEIN_E_Ets1 / (c_PROTEIN_Ets1 + PROTEIN_E_Ets1) + k_PROTEIN_Erg * PROTEIN_E_Erg / (c_PROTEIN_Erg + PROTEIN_E_Erg) + k_PROTEIN_Hex * PROTEIN_E_Hex / (c_PROTEIN_Hex + PROTEIN_E_Hex)
   with k_PROTEIN_Ets1 = 1, c_PROTEIN_Ets1 = 1, k_PROTEIN_Hex = 1, c_PROTEIN_Hex = 1, k_PROTEIN_Erg = 1, c_PROTEIN_Erg = 1, k_PROTEIN_Tgif = 1, c_PROTEIN_Tgif = 1
60. GENE_E_VEGFR_transcription: GENE_E_VEGFR [cell] => mRNA_E_VEGFR [cell]
   modifiers: PROTEIN_E_Alx1 [cell] (raises the rate), PROTEIN_E_Dri [cell] (raises the rate), PROTEIN_E_Ets1 [cell] (raises the rate), PROTEIN_E_Hex [cell] (raises the rate)
   rate = k_PROTEIN_Alx1 * PROTEIN_E_Alx1 / (c_PROTEIN_Alx1 + PROTEIN_E_Alx1) + k_PROTEIN_Dri * PROTEIN_E_Dri / (c_PROTEIN_Dri + PROTEIN_E_Dri) + k_PROTEIN_Ets1 * PROTEIN_E_Ets1 / (c_PROTEIN_Ets1 + PROTEIN_E_Ets1) + k_PROTEIN_Hex * PROTEIN_E_Hex / (c_PROTEIN_Hex + PROTEIN_E_Hex)
   with k_PROTEIN_Hex = 1, c_PROTEIN_Hex = 1, k_PROTEIN_Ets1 = 1, c_PROTEIN_Ets1 = 1, k_PROTEIN_Dri = 1, c_PROTEIN_Dri = 1, k_PROTEIN_Alx1 = 1, c_PROTEIN_Alx1 = 1
61. GENE_E_Wnt8_transcription: GENE_E_Wnt8 [cell] => mRNA_E_Wnt8 [cell]
   modifiers: PROTEIN_E_nBTCF [cell] (raises the rate), PROTEIN_E_Blimp1 [cell] (raises the rate), PROTEIN_E_GroTCF [cell] (lowers the rate)
   rate = (k_PROTEIN_nBTCF * PROTEIN_E_nBTCF / (c_PROTEIN_nBTCF + PROTEIN_E_nBTCF) + k_PROTEIN_Blimp1 * PROTEIN_E_Blimp1 / (c_PROTEIN_Blimp1 + PROTEIN_E_Blimp1)) * k_PROTEIN_GroTCF * c_PROTEIN_GroTCF / (c_PROTEIN_GroTCF + PROTEIN_E_GroTCF)
   with k_PROTEIN_GroTCF = 1, c_PROTEIN_GroTCF = 1, k_PROTEIN_Blimp1 = 1, c_PROTEIN_Blimp1 = 1, k_PROTEIN_nBTCF = 1, c_PROTEIN_nBTCF = 1
62. GENE_E_z13_transcription: GENE_E_z13 [cell] => mRNA_E_z13 [cell]
   modifiers: PROTEIN_E_nBTCF [cell] (raises the rate), PROTEIN_E_GroTCF [cell] (lowers the rate), PROTEIN_E_Hnf6 [cell] (lowers the rate)
   rate = k_PROTEIN_nBTCF * PROTEIN_E_nBTCF / (c_PROTEIN_nBTCF + PROTEIN_E_nBTCF) * k_PROTEIN_GroTCF * c_PROTEIN_GroTCF / (c_PROTEIN_GroTCF + PROTEIN_E_GroTCF) * k_PROTEIN_Hnf6 * c_PROTEIN_Hnf6 / (c_PROTEIN_Hnf6 + PROTEIN_E_Hnf6)
   with k_PROTEIN_GroTCF = 1, c_PROTEIN_GroTCF = 1, k_PROTEIN_nBTCF = 1, c_PROTEIN_nBTCF = 1, k_PROTEIN_Hnf6 = 1, c_PROTEIN_Hnf6 = 1
63. GENE_M_Alx1_transcription: GENE_M_Alx1 [cell] => mRNA_M_Alx1 [cell]
   modifiers: PROTEIN_M_Ets1 [cell] (raises the rate), PROTEIN_M_UbiqAlx1 [cell] (raises the rate), PROTEIN_M_Tgif [cell] (raises the rate), PROTEIN_M_Gcm [cell] (lowers the rate), PROTEIN_M_HesC [cell] (lowers the rate)
   rate = (k_PROTEIN_Ets1 * PROTEIN_M_Ets1 / (c_PROTEIN_Ets1 + PROTEIN_M_Ets1) + k_PROTEIN_UbiqAlx1 * PROTEIN_M_UbiqAlx1 / (c_PROTEIN_UbiqAlx1 + PROTEIN_M_UbiqAlx1) + k_PROTEIN_Tgif * PROTEIN_M_Tgif / (c_PROTEIN_Tgif + PROTEIN_M_Tgif)) * k_PROTEIN_Gcm * c_PROTEIN_Gcm / (c_PROTEIN_Gcm + PROTEIN_M_Gcm) * k_PROTEIN_HesC * c_PROTEIN_HesC / (c_PROTEIN_HesC + PROTEIN_M_HesC)
   with k_PROTEIN_UbiqAlx1 = 1, c_PROTEIN_UbiqAlx1 = 1, k_PROTEIN_Ets1 = 1, c_PROTEIN_Ets1 = 1, k_PROTEIN_Gcm = 1, c_PROTEIN_Gcm = 1, k_PROTEIN_HesC = 1, c_PROTEIN_HesC = 1, k_PROTEIN_Tgif = 1, c_PROTEIN_Tgif = 1
64. GENE_M_Apobec_transcription: GENE_M_Apobec [cell] => mRNA_M_Apobec [cell]
   modifiers: PROTEIN_M_Bra [cell] (raises the rate), PROTEIN_E_Bra [cell] (raises the rate), PROTEIN_M_Hox [cell] (lowers the rate)
   rate = (k_PROTEIN_Bra * PROTEIN_M_Bra / (c_PROTEIN_Bra + PROTEIN_M_Bra) + k_PROTEIN_Bra * PROTEIN_E_Bra / (c_PROTEIN_Bra + PROTEIN_E_Bra)) * k_PROTEIN_Hox * c_PROTEIN_Hox / (c_PROTEIN_Hox + PROTEIN_M_Hox)
   with k_PROTEIN_Bra = 1, c_PROTEIN_Bra = 1, k_PROTEIN_Hox = 1, c_PROTEIN_Hox = 1
65. GENE_M_Blimp1_transcription: GENE_M_Blimp1 [cell] => mRNA_M_Blimp1 [cell]
   modifiers: PROTEIN_M_Otx [cell] (raises the rate), PROTEIN_M_Brn [cell] (raises the rate), PROTEIN_M_GataE [cell] (raises the rate), PROTEIN_M_nBTCF [cell] (raises the rate), PROTEIN_M_Eve [cell] (raises the rate), PROTEIN_M_Blimp1 [cell] (lowers the rate), PROTEIN_M_GroTCF [cell] (lowers the rate)
   rate = (k_PROTEIN_Otx * PROTEIN_M_Otx / (c_PROTEIN_Otx + PROTEIN_M_Otx) + k_PROTEIN_Brn * PROTEIN_M_Brn / (c_PROTEIN_Brn + PROTEIN_M_Brn) + k_PROTEIN_GataE * PROTEIN_M_GataE / (c_PROTEIN_GataE + PROTEIN_M_GataE) + k_PROTEIN_nBTCF * PROTEIN_M_nBTCF / (c_PROTEIN_nBTCF + PROTEIN_M_nBTCF) + k_PROTEIN_Eve * PROTEIN_M_Eve / (c_PROTEIN_Eve + PROTEIN_M_Eve)) * k_PROTEIN_Blimp1 * c_PROTEIN_Blimp1 / (c_PROTEIN_Blimp1 + PROTEIN_M_Blimp1) * k_PROTEIN_GroTCF * c_PROTEIN_GroTCF / (c_PROTEIN_GroTCF + PROTEIN_M_GroTCF)
   with k_PROTEIN_Blimp1 = 1, c_PROTEIN_Blimp1 = 1, k_PROTEIN_nBTCF = 1, c_PROTEIN_nBTCF = 1, k_PROTEIN_Brn = 1, c_PROTEIN_Brn = 1, k_PROTEIN_GroTCF = 1, c_PROTEIN_GroTCF = 1, k_PROTEIN_Eve = 1, c_PROTEIN_Eve = 1, k_PROTEIN_Otx = 1, c_PROTEIN_Otx = 1, k_PROTEIN_GataE = 1, c_PROTEIN_GataE = 1
66. GENE_M_Bra_transcription: GENE_M_Bra [cell] => mRNA_M_Bra [cell]
   modifiers: PROTEIN_M_GataE [cell] (raises the rate), PROTEIN_M_nBTCF [cell] (raises the rate), PROTEIN_M_Otx [cell] (raises the rate), PROTEIN_M_GroTCF [cell] (lowers the rate)
   rate = (k_PROTEIN_GataE * PROTEIN_M_GataE / (c_PROTEIN_GataE + PROTEIN_M_GataE) + k_PROTEIN_nBTCF * PROTEIN_M_nBTCF / (c_PROTEIN_nBTCF + PROTEIN_M_nBTCF) + k_PROTEIN_Otx * PROTEIN_M_Otx / (c_PROTEIN_Otx + PROTEIN_M_Otx)) * k_PROTEIN_GroTCF * c_PROTEIN_GroTCF / (c_PROTEIN_GroTCF + PROTEIN_M_GroTCF)
   with k_PROTEIN_GroTCF = 1, c_PROTEIN_GroTCF = 1, k_PROTEIN_Otx = 1, c_PROTEIN_Otx = 1, k_PROTEIN_GataE = 1, c_PROTEIN_GataE = 1, k_PROTEIN_nBTCF = 1, c_PROTEIN_nBTCF = 1
67. GENE_M_Brn_transcription: GENE_M_Brn [cell] => mRNA_M_Brn [cell]
   modifier: PROTEIN_M_GataE [cell] (raises the rate)
   rate = k_PROTEIN_GataE * PROTEIN_M_GataE / (c_PROTEIN_GataE + PROTEIN_M_GataE)
   with k_PROTEIN_GataE = 1, c_PROTEIN_GataE = 1
68. GENE_M_CAPK_transcription: GENE_M_CAPK [cell] => mRNA_M_CAPK [cell]
   modifier: PROTEIN_E_Bra [cell] (raises the rate)
   rate = k_PROTEIN_Bra * PROTEIN_E_Bra / (c_PROTEIN_Bra + PROTEIN_E_Bra)
   with k_PROTEIN_Bra = 1, c_PROTEIN_Bra = 1
69. GENE_M_CyP_transcription: GENE_M_CyP [cell] => mRNA_M_CyP [cell]
   modifiers: PROTEIN_M_Dri [cell] (raises the rate), PROTEIN_M_Ets1 [cell] (raises the rate), PROTEIN_M_SoxB1 [cell] (lowers the rate)
   rate = (k_PROTEIN_Dri * PROTEIN_M_Dri / (c_PROTEIN_Dri + PROTEIN_M_Dri) + k_PROTEIN_Ets1 * PROTEIN_M_Ets1 / (c_PROTEIN_Ets1 + PROTEIN_M_Ets1)) * k_PROTEIN_SoxB1 * c_PROTEIN_SoxB1 / (c_PROTEIN_SoxB1 + PROTEIN_M_SoxB1)
   with k_PROTEIN_Ets1 = 1, c_PROTEIN_Ets1 = 1, k_PROTEIN_SoxB1 = 1, c_PROTEIN_SoxB1 = 1, k_PROTEIN_Dri = 1, c_PROTEIN_Dri = 1
70. GENE_M_Delta_transcription: GENE_M_Delta [cell] => mRNA_M_Delta [cell]
   modifiers: PROTEIN_M_UbiqDelta [cell] (raises the rate), PROTEIN_M_UMADelta [cell] (raises the rate), PROTEIN_M_Ets1 [cell] (raises the rate), PROTEIN_M_HesC [cell] (lowers the rate)
   rate = (k_PROTEIN_UbiqDelta * PROTEIN_M_UbiqDelta / (c_PROTEIN_UbiqDelta + PROTEIN_M_UbiqDelta) + k_PROTEIN_UMADelta * PROTEIN_M_UMADelta / (c_PROTEIN_UMADelta + PROTEIN_M_UMADelta) + k_PROTEIN_Ets1 * PROTEIN_M_Ets1 / (c_PROTEIN_Ets1 + PROTEIN_M_Ets1)) * k_PROTEIN_HesC * c_PROTEIN_HesC / (c_PROTEIN_HesC + PROTEIN_M_HesC)
   with k_PROTEIN_Ets1 = 1, c_PROTEIN_Ets1 = 1, k_PROTEIN_HesC = 1, c_PROTEIN_HesC = 1, k_PROTEIN_UbiqDelta = 1, c_PROTEIN_UbiqDelta = 1, k_PROTEIN_UMADelta = 1, c_PROTEIN_UMADelta = 1
71. GENE_M_Dpt_transcription: GENE_M_Dpt [cell] => mRNA_M_Dpt [cell]
   modifiers: PROTEIN_E_Bra [cell] (raises the rate), PROTEIN_M_Gcm [cell] (raises the rate)
   rate = k_PROTEIN_Bra * PROTEIN_E_Bra / (c_PROTEIN_Bra + PROTEIN_E_Bra) + k_PROTEIN_Gcm * PROTEIN_M_Gcm / (c_PROTEIN_Gcm + PROTEIN_M_Gcm)
   with k_PROTEIN_Bra = 1, c_PROTEIN_Bra = 1, k_PROTEIN_Gcm = 1, c_PROTEIN_Gcm = 1
72. GENE_M_Dri_transcription: GENE_M_Dri [cell] => mRNA_M_Dri [cell]
   modifiers: PROTEIN_M_Alx1 [cell] (raises the rate), PROTEIN_M_Ets1 [cell] (raises the rate)
   rate = k_PROTEIN_Alx1 * PROTEIN_M_Alx1 / (c_PROTEIN_Alx1 + PROTEIN_M_Alx1) + k_PROTEIN_Ets1 * PROTEIN_M_Ets1 / (c_PROTEIN_Ets1 + PROTEIN_M_Ets1)
   with k_PROTEIN_Ets1 = 1, c_PROTEIN_Ets1 = 1, k_PROTEIN_Alx1 = 1, c_PROTEIN_Alx1 = 1
73. GENE_M_Endo16_transcription: GENE_M_Endo16 [cell] => mRNA_M_Endo16 [cell]
   modifiers: PROTEIN_M_Otx [cell] (raises the rate), PROTEIN_M_Brn [cell] (raises the rate)
   rate = k_PROTEIN_Otx * PROTEIN_M_Otx / (c_PROTEIN_Otx + PROTEIN_M_Otx) + k_PROTEIN_Brn * PROTEIN_M_Brn / (c_PROTEIN_Brn + PROTEIN_M_Brn)
   with k_PROTEIN_Otx = 1, c_PROTEIN_Otx = 1, k_PROTEIN_Brn = 1, c_PROTEIN_Brn = 1
74. GENE_M_Erg_transcription: GENE_M_Erg [cell] => mRNA_M_Erg [cell]
   modifiers: PROTEIN_M_TBr [cell] (raises the rate), PROTEIN_M_Ets1 [cell] (raises the rate), PROTEIN_M_Hex [cell] (raises the rate)
   rate = k_PROTEIN_TBr * PROTEIN_M_TBr / (c_PROTEIN_TBr + PROTEIN_M_TBr) + k_PROTEIN_Ets1 * PROTEIN_M_Ets1 / (c_PROTEIN_Ets1 + PROTEIN_M_Ets1) + k_PROTEIN_Hex * PROTEIN_M_Hex / (c_PROTEIN_Hex + PROTEIN_M_Hex)
   with k_PROTEIN_Ets1 = 1, c_PROTEIN_Ets1 = 1, k_PROTEIN_Hex = 1, c_PROTEIN_Hex = 1, k_PROTEIN_TBr = 1, c_PROTEIN_TBr = 1
75. GENE_M_Ets1_transcription: GENE_M_Ets1 [cell] => mRNA_M_Ets1 [cell]
   modifiers: PROTEIN_M_UbiqEts1 [cell] (raises the rate), PROTEIN_M_HesC [cell] (lowers the rate)
   rate = k_PROTEIN_UbiqEts1 * PROTEIN_M_UbiqEts1 / (c_PROTEIN_UbiqEts1 + PROTEIN_M_UbiqEts1) * k_PROTEIN_HesC * c_PROTEIN_HesC / (c_PROTEIN_HesC + PROTEIN_M_HesC)
   with k_PROTEIN_UbiqEts1 = 1, c_PROTEIN_UbiqEts1 = 1, k_PROTEIN_HesC = 1, c_PROTEIN_HesC = 1
76. GENE_M_Eve_transcription: GENE_M_Eve [cell] => mRNA_M_Eve [cell]
   modifiers: PROTEIN_M_Blimp1 [cell] (raises the rate), PROTEIN_M_nBTCF [cell] (raises the rate), PROTEIN_M_GroTCF [cell] (lowers the rate), PROTEIN_M_Hox [cell] (lowers the rate)
   rate = (k_PROTEIN_Blimp1 * PROTEIN_M_Blimp1 / (c_PROTEIN_Blimp1 + PROTEIN_M_Blimp1) + k_PROTEIN_nBTCF * PROTEIN_M_nBTCF / (c_PROTEIN_nBTCF + PROTEIN_M_nBTCF)) * k_PROTEIN_GroTCF * c_PROTEIN_GroTCF / (c_PROTEIN_GroTCF + PROTEIN_M_GroTCF) * k_PROTEIN_Hox * c_PROTEIN_Hox / (c_PROTEIN_Hox + PROTEIN_M_Hox)
   with k_PROTEIN_GroTCF = 1, c_PROTEIN_GroTCF = 1, k_PROTEIN_Blimp1 = 1, c_PROTEIN_Blimp1 = 1, k_PROTEIN_nBTCF = 1, c_PROTEIN_nBTCF = 1, k_PROTEIN_Hox = 1, c_PROTEIN_Hox = 1
77. GENE_M_Ficolin_transcription: GENE_M_Ficolin [cell] => mRNA_M_Ficolin [cell]
   modifiers: PROTEIN_M_Ets1 [cell] (raises the rate), PROTEIN_M_Hnf6 [cell] (raises the rate), PROTEIN_M_Hex [cell] (raises the rate), PROTEIN_M_Erg [cell] (raises the rate)
   rate = k_PROTEIN_Ets1 * PROTEIN_M_Ets1 / (c_PROTEIN_Ets1 + PROTEIN_M_Ets1) + k_PROTEIN_Hnf6 * PROTEIN_M_Hnf6 / (c_PROTEIN_Hnf6 + PROTEIN_M_Hnf6) + k_PROTEIN_Hex * PROTEIN_M_Hex / (c_PROTEIN_Hex + PROTEIN_M_Hex) + k_PROTEIN_Erg * PROTEIN_M_Erg / (c_PROTEIN_Erg + PROTEIN_M_Erg)
   with k_PROTEIN_Ets1 = 1, c_PROTEIN_Ets1 = 1, k_PROTEIN_Hex = 1, c_PROTEIN_Hex = 1, k_PROTEIN_Erg = 1, c_PROTEIN_Erg = 1, k_PROTEIN_Hnf6 = 1, c_PROTEIN_Hnf6 = 1
78. GENE_M_FoxA_transcription: GENE_M_FoxA [cell] => mRNA_M_FoxA [cell]
   modifiers: PROTEIN_M_GataE [cell] (raises the rate), PROTEIN_M_nBTCF [cell] (raises the rate), PROTEIN_M_Otx [cell] (raises the rate), PROTEIN_M_Bra [cell] (raises the rate), PROTEIN_M_Tgif [cell] (raises the rate), PROTEIN_M_GroTFC [cell] (lowers the rate), PROTEIN_M_FoxA [cell] (lowers the rate)
   rate = (k_PROTEIN_GataE * PROTEIN_M_GataE / (c_PROTEIN_GataE + PROTEIN_M_GataE) + k_PROTEIN_nBTCF * PROTEIN_M_nBTCF / (c_PROTEIN_nBTCF + PROTEIN_M_nBTCF) + k_PROTEIN_Otx * PROTEIN_M_Otx / (c_PROTEIN_Otx + PROTEIN_M_Otx) + k_PROTEIN_Bra * PROTEIN_M_Bra / (c_PROTEIN_Bra + PROTEIN_M_Bra) + k_PROTEIN_Tgif * PROTEIN_M_Tgif / (c_PROTEIN_Tgif + PROTEIN_M_Tgif)) * k_PROTEIN_GroTFC * c_PROTEIN_GroTFC / (c_PROTEIN_GroTFC + PROTEIN_M_GroTFC) * k_PROTEIN_FoxA * c_PROTEIN_FoxA / (c_PROTEIN_FoxA + PROTEIN_M_FoxA)
   with k_PROTEIN_GroTFC = 1, c_PROTEIN_GroTFC = 1, k_PROTEIN_FoxA = 1, c_PROTEIN_FoxA = 1, k_PROTEIN_nBTCF = 1, c_PROTEIN_nBTCF = 1, k_PROTEIN_Tgif = 1, c_PROTEIN_Tgif = 1, k_PROTEIN_Bra = 1, c_PROTEIN_Bra = 1, k_PROTEIN_Otx = 1, c_PROTEIN_Otx = 1, k_PROTEIN_GataE = 1, c_PROTEIN_GataE = 1
79. GENE_M_FoxB_transcription: GENE_M_FoxB [cell] => mRNA_M_FoxB [cell]
   modifiers: PROTEIN_M_Alx1 [cell] (raises the rate), PROTEIN_M_Ets1 [cell] (raises the rate), PROTEIN_M_TBr [cell] (raises the rate), PROTEIN_M_Dri [cell] (raises the rate), PROTEIN_M_FoxB [cell] (lowers the rate)
   rate = (k_PROTEIN_Alx1 * PROTEIN_M_Alx1 / (c_PROTEIN_Alx1 + PROTEIN_M_Alx1) + k_PROTEIN_Ets1 * PROTEIN_M_Ets1 / (c_PROTEIN_Ets1 + PROTEIN_M_Ets1) + k_PROTEIN_TBr * PROTEIN_M_TBr / (c_PROTEIN_TBr + PROTEIN_M_TBr) + k_PROTEIN_Dri * PROTEIN_M_Dri / (c_PROTEIN_Dri + PROTEIN_M_Dri)) * k_PROTEIN_FoxB * c_PROTEIN_FoxB / (c_PROTEIN_FoxB + PROTEIN_M_FoxB)
   with k_PROTEIN_Ets1 = 1, c_PROTEIN_Ets1 = 1, k_PROTEIN_Dri = 1, c_PROTEIN_Dri = 1, k_PROTEIN_TBr = 1, c_PROTEIN_TBr = 1, k_PROTEIN_FoxB = 1, c_PROTEIN_FoxB = 1, k_PROTEIN_Alx1 = 1, c_PROTEIN_Alx1 = 1
80. GENE_M_FoxN23_transcription: GENE_M_FoxN23 [cell] => mRNA_M_FoxN23 [cell]
   modifier: PROTEIN_M_nBTCF [cell] (raises the rate)
   rate = k_PROTEIN_nBTCF * PROTEIN_M_nBTCF / (c_PROTEIN_nBTCF + PROTEIN_M_nBTCF)
   with k_PROTEIN_nBTCF = 1, c_PROTEIN_nBTCF = 1
81. GENE_M_FoxO_transcription: GENE_M_FoxO [cell] => mRNA_M_FoxO [cell]
   modifiers: PROTEIN_M_Ets1 [cell] (raises the rate), PROTEIN_M_Hex [cell] (raises the rate), PROTEIN_M_Tgif [cell] (raises the rate), PROTEIN_M_Erg [cell] (raises the rate)
   rate = k_PROTEIN_Ets1 * PROTEIN_M_Ets1 / (c_PROTEIN_Ets1 + PROTEIN_M_Ets1) + k_PROTEIN_Hex * PROTEIN_M_Hex / (c_PROTEIN_Hex + PROTEIN_M_Hex) + k_PROTEIN_Tgif * PROTEIN_M_Tgif / (c_PROTEIN_Tgif + PROTEIN_M_Tgif) + k_PROTEIN_Erg * PROTEIN_M_Erg / (c_PROTEIN_Erg + PROTEIN_M_Erg)
   with k_PROTEIN_Ets1 = 1, c_PROTEIN_Ets1 = 1, k_PROTEIN_Hex = 1, c_PROTEIN_Hex = 1, k_PROTEIN_Erg = 1, c_PROTEIN_Erg = 1, k_PROTEIN_Tgif = 1, c_PROTEIN_Tgif = 1
82. GENE_M_FvMo_transcription: GENE_M_FvMo [cell] => mRNA_M_FvMo [cell]
   modifiers: PROTEIN_M_Gcm [cell] (raises the rate), PROTEIN_M_GataE [cell] (raises the rate)
   rate = k_PROTEIN_Gcm * PROTEIN_M_Gcm / (c_PROTEIN_Gcm + PROTEIN_M_Gcm) + k_PROTEIN_GataE * PROTEIN_M_GataE / (c_PROTEIN_GataE + PROTEIN_M_GataE)
   with k_PROTEIN_GataE = 1, c_PROTEIN_GataE = 1, k_PROTEIN_Gcm = 1, c_PROTEIN_Gcm = 1
83. GENE_M_GataC_transcription: GENE_M_GataC [cell] => mRNA_M_GataC [cell]
   modifiers: PROTEIN_M_GataE [cell] (raises the rate), PROTEIN_M_Hnf6 [cell] (raises the rate), PROTEIN_GCM [cell] (raises the rate), PROTEIN_M_GataC [cell] (lowers the rate)
   rate = (k_PROTEIN_GataE * PROTEIN_M_GataE / (c_PROTEIN_GataE + PROTEIN_M_GataE) + k_PROTEIN_Hnf6 * PROTEIN_M_Hnf6 / (c_PROTEIN_Hnf6 + PROTEIN_M_Hnf6) + k_PROTEIN_GCM * PROTEIN_GCM / (c_PROTEIN_GCM + PROTEIN_GCM)) * k_PROTEIN_GataC * c_PROTEIN_GataC / (c_PROTEIN_GataC + PROTEIN_M_GataC)
   with k_PROTEIN_GataC = 1, c_PROTEIN_GataC = 1, k_PROTEIN_GCM = 1, c_PROTEIN_GCM = 1, k_PROTEIN_GataE = 1, c_PROTEIN_GataE = 1, k_PROTEIN_Hnf6 = 1, c_PROTEIN_Hnf6 = 1
84. GENE_M_GataE_transcription: GENE_M_GataE [cell] => mRNA_M_GataE [cell]
   modifiers: PROTEIN_M_Otx [cell] (raises the rate), PROTEIN_M_SuHN [cell] (raises the rate), PROTEIN_M_Hox [cell] (lowers the rate)
   rate = (k_PROTEIN_Otx * PROTEIN_M_Otx / (c_PROTEIN_Otx + PROTEIN_M_Otx) + k_PROTEIN_SuHN * PROTEIN_M_SuHN / (c_PROTEIN_SuHN + PROTEIN_M_SuHN)) * k_PROTEIN_Hox * c_PROTEIN_Hox / (c_PROTEIN_Hox + PROTEIN_M_Hox)
   with k_PROTEIN_Otx = 1, c_PROTEIN_Otx = 1, k_PROTEIN_Hox = 1, c_PROTEIN_Hox = 1, k_PROTEIN_SuHN = 1, c_PROTEIN_SuHN = 1
85. GENE_M_Gcad_transcription: GENE_M_Gcad [cell] => mRNA_M_Gcad [cell]
   modifiers: PROTEIN_M_UbiqGcad [cell] (raises the rate), PROTEIN_M_Snail [cell] (lowers the rate)
   rate = k_PROTEIN_UbiqGcad * PROTEIN_M_UbiqGcad / (c_PROTEIN_UbiqGcad + PROTEIN_M_UbiqGcad) * k_PROTEIN_Snail * c_PROTEIN_Snail / (c_PROTEIN_Snail + PROTEIN_M_Snail)
   with k_PROTEIN_Snail = 1, c_PROTEIN_Snail = 1, k_PROTEIN_UbiqGcad = 1, c_PROTEIN_UbiqGcad = 1

This is Kuhn2009_EndoMesodermNetwork (BioModels BIOMD0000000235).

Organism: Strongylocentrotus purpuratus
Publication: PMID 19698179
Annotated as: KEGG spu04310, KEGG spu04330, GO:0042663, GO:0060070, GO:0007219

This a model from the article:
Monte Carlo analysis of an ODE Model of the Sea Urchin Endomesoderm Network.
Kühn C, Wierling C, Kühn A, Klipp E, Panopoulou G, Lehrach H, Poustka AJ. BMC Syst Biol.2009 Aug 23;3:83. 19698179,
Abstract:
BACKGROUND: Gene Regulatory Networks (GRNs) control the differentiation, specification and function of cells at the genomic level. The levels of interactions within large GRNs are of enormous depth and complexity. Details about many GRNs are emerging, but in most cases it is unknown to what extent they control a given process, i.e. the grade of completeness is uncertain. This uncertainty stems from limited experimental data, which is the main bottleneck for creating detailed dynamical models of cellular processes. Parameter estimation for each node is often infeasible for very large GRNs. We propose a method, based on random parameter estimations through Monte-Carlo simulations to measure completeness grades of GRNs. RESULTS: We developed a heuristic to assess the completeness of large GRNs, using ODE simulations under different conditions and randomly sampled parameter sets to detect parameter-invariant effects of perturbations. To test this heuristic, we constructed the first ODE model of the whole sea urchin endomesoderm GRN, one of the best studied large GRNs. We find that nearly 48% of the parameter-invariant effects correspond with experimental data, which is 65% of the expected optimal agreement obtained from a submodel for which kinetic parameters were estimated and used for simulations. Randomized versions of the model reproduce only 23.5% of the experimental data. CONCLUSION: The method described in this paper enables an evaluation of network topologies of GRNs without requiring any parameter values. The benefit of this method is exemplified in the first mathematical analysis of the complete Endomesoderm Network Model. The predictions we provide deliver candidate nodes in the network that are likely to be erroneous or miss unknown connections, which may need additional experiments to improve the network topology. This mathematical model can serve as a scaffold for detailed and more realistic models. We propose that our method can be used to assess a completeness grade of any GRN. This could be especially useful for GRNs involved in human diseases, where often the amount of connectivity is unknown and/or many genes/interactions are missing.
The paper describes several models, Mi, i=1...n, where M0 correspond to the unperturbed model and all the others correspond to the perturbed model. This model is the unperturbed model. The model reproduces figure 5 of the reference publication. The figures were generated by running 1 simulation, whereas in the paper the plotted values are the means of 800 simulations using randomly samples parameter sets. Additional information from the Author: The parameter that were randomly samples are the transcription parameters c_Proteins... and k_Proteins. The parameter were sampled from a lognormal distribution with sigma = 1.5 and mu = 0.5 (part 3 of 10)